FANCL (FA complementation group L)
Homo sapiens, UbiBrowser, known E3 ligase substrates

E3 family: RING

Substrates (3):
- CTNNB1 (catenin beta 1): PMID 22653977
- FANCD2 (FA complementation group D2): A novel protein FANCL is a component of the nuclear FA complex, functioned as an ubiquitin E3 ligase and monoubiquitinylated FANCD2; PMID 16201245
- FANCI (FA complementation group I): A key event in FA pathway activation is the monoubiquitylation of the FA complementation group I (FANCI)-FANCD2 (ID) complex by FA complementation group L (FANCL), an E3 ubiquitin ligase; PMID 20937699
